Reaction: NAD+ + D-Sorbitol 6-phosphate <-> beta-D-Fructose 6-phosphate + NADH + H+ (SABIO-RK)